Compound: Reduced riboflavin
KEGG compound C01007

[Properties]
* Formula: C17H22N4O6
* Exact mass: 378.1539
* Mol weight: 378.38

[Reactions]
* Reduced riboflavin + NADP+ <=> Riboflavin + NADPH + H+ (R05707, EC 1.5.1.30, 1.5.1.41)
* Reduced riboflavin + NAD+ <=> Riboflavin + NADH + H+ (R09750, EC 1.5.1.36, 1.5.1.41)

[Pathways]
* Riboflavin metabolism (map00740)
* Metabolic pathways (map01100)

[Cross-references]
* PubChem: 4252
* ChEBI: 169293 17607 230553
* NIKKAJI: J377.891F
